Regulon: PsrA regulon
Species: Pseudomonas aeruginosa PAO1
Database: RegPrecise 3
Biological process: Fatty acid degradation
Effector: Oleate
Regulator family: TetR
Regulator locus tag: PA3006
Regulog: PsrA - Pseudomonadaceae
Regulator type: Transcription factor
Regulation mode: repressor
Size: 13 genes in 8 operons
Method: comparative genomics reconstruction; positions are relative to the first gene's start codon

Regulated operons:
Operon acdH1-acdH2-acdH3
  Site: TTTCAAACGCCTGTTTGAGA at -139 (score 5.5)
  acdH1 (PA0506): probable acyl-CoA dehydrogenase
  acdH2 (PA0507): Acyl-CoA dehydrogenase (EC 1.3.99.3)
  acdH3 (PA0508): Acyl-CoA dehydrogenase (EC 1.3.99.3)
Operon PA1831-scp
  Site: ATTCAAACAAGCGTATGTTT at -84 (score 5.7)
  PA1831: Phosphoglycerate mutase family protein
  scp (PA1830): Sterol-binding domain protein
Operon fadB-fadA
  Site: AGTCAAACGGGCGTATGAAT at -180 (score 5.5)
  fadB (PA3014): Enoyl-CoA hydratase (EC 4.2.1.17)
  fadA (PA3013): 3-ketoacyl-CoA thiolase (EC 2.3.1.16)
Operon rpoS
  Site: CCTCAAACGGAAGTTTGAAT at -427 (score 4.8)
  rpoS (PA3622): RNA polymerase sigma factor RpoS
Operon etfD
  Site: ATTCAAACAAACGTTTGTAT at -122 (score 5.9)
  etfD (PA2953): Electron transfer flavoprotein-ubiquinone oxidoreductase (EC 1.5.5.1)
Operon etfB-etfA
  Site: ATACAAACGTTTGTTTGAAT at -218 (score 5.6)
  etfB (PA2952): Electron transfer flavoprotein, beta subunit
  etfA (PA2951): Electron transfer flavoprotein, alpha subunit
Operon algQ
  Site: GATCAAACATCCGTATGAAT at -196 (score 5.5)
  algQ (PA5255): Regulator of RNA polymerase sigma(70) subunit, Rsd/AlgQ
Operon psrA
  Sites: GCTGAAACGTATGTTTCAAA at -45 (score 5); TTTCAAACAAGTGTTTGTCA at -32 (score 5.8)
  psrA (PA3006): Predicted transcriptional regulator for fatty acid degradation PsrA, TetR family
